ZNF618 (zinc finger protein 618)
Homo sapiens, CollecTRI2

Regulator class: DNA-binding transcription factor
Content: signed links from curated resources and from text mining of abstracts (ExTRI2); counts in brackets are statements of an increase or a decrease

Targets with no sign in the literature, given a positive sign by the database's default rules (1):
- UHRF2 (ubiquitin like with PHD and ring finger domains 2): ExTRI2; PMID 27129234
